DVU0621 regulon
Desulfomicrobium baculatum DSM 4028, RegPrecise 3

Biological process: Nitrate and nitrite respiration
Effector: Nitrite
Regulator family: Fis
Regulog: DVU0621 - Desulfovibrionales
Regulator type: Transcription factor
Size: 4 genes in 1 operons
Method: comparative genomics reconstruction; positions are relative to the first gene's start codon

Regulated operons:
- Dbac_1044-lldP-glcD-glcF. Site: GTCTTTTTTTTCAGAC at -188 (score 5.1). Genes: Dbac_1044: pyruvate-ferredoxin oxidoreductase; lldP (Dbac_1045): L-lactate permease; glcD (Dbac_1046): Glycolate dehydrogenase (EC 1.1.99.14), subunit GlcD; glcF (Dbac_1047): Glycolate oxidase iron-sulfur subunit GlcF.
